Gorasp2, Slc39a13, Blzf1, Slc39a7 mouse PMID:39765234
Organism: Mus musculus
Type: Gene Ontology causal activity model
Gene products: Blzf1, Gorasp2, Slc39a13, Slc39a7

Steps, upstream to downstream:
1. activity of Slc39a13 [mutant phenotype: PMID 39765234]
   is causally upstream of or within step 2 (cellular response to stress) [mutant phenotype: PMID 39765234]
2. cellular response to stress
   occurs in: Golgi apparatus [PMID 39765234]
3. activity of Slc39a13 [mutant phenotype: PMID 39765234]
   is causally upstream of or within Golgi organization [mutant phenotype: PMID 39765234]
4. activity of Slc39a13 [mutant phenotype: PMID 39765234]
   is causally upstream of or within cellular senescence [mutant phenotype: PMID 39765234]
5. activity of Slc39a13 [mutant phenotype: PMID 39765234]
   is causally upstream of or within microtubule polymerization [mutant phenotype: PMID 39765234]
6. activity of Slc39a13 [mutant phenotype: PMID 39765234]
   is causally upstream of or within gene expression [mutant phenotype: PMID 39765234]
7. activity of Slc39a13 [mutant phenotype: PMID 39765234]
   is causally upstream of or within protein processing [mutant phenotype: PMID 39765234]
8. activity of Slc39a13 [mutant phenotype: PMID 39765234]
   is causally upstream of or within step 9 (glycoprotein biosynthetic process) [mutant phenotype: PMID 39765234]
9. glycoprotein biosynthetic process
10. activity of Gorasp2 [direct assay, mutant phenotype: PMID 39765234]
   is causally upstream of or within step 11 (Golgi organization) [direct assay, mutant phenotype: PMID 39765234]
11. Golgi organization
   occurs in: fibroblast [PMID 39765234]
12. activity of Gorasp2 [mutant phenotype: PMID 39765234]
   is causally upstream of or within gene expression [mutant phenotype: PMID 39765234]
13. activity of Gorasp2 [mutant phenotype: PMID 39765234]
   is causally upstream of or within microtubule polymerization [mutant phenotype: PMID 39765234]
14. activity of Slc39a13 [mutant phenotype: PMID 39765234]
   is causally upstream of or within regulation of protein binding [mutant phenotype: PMID 39765234]
15. activity of Slc39a13 [mutant phenotype: PMID 39765234]
   is causally upstream of or within alpha-tubulin acetylation [mutant phenotype: PMID 39765234]
16. activity of Slc39a13 [mutant phenotype: PMID 39765234]
   is causally upstream of or within cell migration [mutant phenotype: PMID 39765234]
17. activity of Slc39a13 [mutant phenotype: PMID 39765234]
   is causally upstream of or within DNA damage response, signal transduction by p53 class mediator [mutant phenotype: PMID 39765234]
18. activity of Slc39a13 [mutant phenotype: PMID 39765234]
   is causally upstream of or within epigenetic regulation of gene expression [mutant phenotype: PMID 39765234]
19. activity of Slc39a7 [mutant phenotype: PMID 39765234]
   is causally upstream of or within DNA damage response, signal transduction by p53 class mediator [mutant phenotype: PMID 39765234]
20. protein binding, enabled by Gorasp2 [physical interaction: PMID 39765234]
21. protein binding, enabled by Blzf1 [physical interaction: PMID 39765234]
Other statements:
- Gorasp2
- microtubule polymerization
- molecular_function